RAB18: innate immunity interactions
Curated in InnateDB. Organism: Homo sapiens.

- ADRB2 interacts with RAB18 (physical association). coimmunoprecipitation, epithelial cell, embryonic kidney cell line, PMID 23798571; affinity chromatography technology, PMID 23798571